EC 2.4.1.263: abscisate beta-glucosyltransferase

Reaction catalysed:
- 2-cis-(+)-abscisate + UDP-alpha-D-glucose = beta-D-glucopyranosyl cis-(+)-abscisate + UDP
Other names: ABA-glucosyltransferase; ABA-GTase
Comments:
- The enzyme acts better on (S)-2-trans-abscisate than the natural (S)-2-cis isomer, abscisate, or its enantiomer, the (R)-2-cis isomer.
Class: Transferases (EC 2.-.-.-) > Glycosyltransferases (EC 2.4.-.-) > Hexosyltransferases (EC 2.4.1.-)
Rhea reactions: 2-trans-(+)-abscisate + UDP-alpha-D-glucose = beta-D-glucopyranosyl trans-(+)-abscisate + UDP (RHEA:31027); 2-cis-(+)-abscisate + UDP-alpha-D-glucose = beta-D-glucopyranosyl cis-(+)-abscisate + UDP (RHEA:31031)

Swiss-Prot proteins (3 in 2 organisms):
- Phaseolus angularis (Azuki bean) (Vigna angularis): AOG (Q8W3P8)
- Solanum lycopersicum (Tomato) (Lycopersicon esculentum): UGT75C1 (K4CWS6), UGT76E1 (K4D3V7)
